Pathway figure: Activation of the ATR-signaling pathway during G1/G0 or G2-M phases of the cell cycle
Paper: Coupling of Human DNA Excision Repair and the DNA Damage Checkpoint in a Defined in Vitro System. Laura A. Lindsey-Boltz, et al. J Biol Chem. 2014 Feb 21;289(8):5074-5082. PMC3931066, F7
Text mining of the figure suggests these Homo sapiens genes: PCNA, XPC, XPA, ATR, ATRIP, TOPBP1

Caption: Model of activation of the ATR-signaling pathway during G1/G0 or G2-M phases of the cell cycle. When DNA is damaged by UV or a UV-mimetic agent, the core excision repair factors (RPA, XPA, XPC, TFIIH, XPG, XPF-ERCC1) excise a ∼30 nt oligomer containing the damage. (Note that XPC, after playing an essential role in damage recognition, dissociates from the repair complex prior to the dual incisions (1) (18), and hence it is not shown in the incision complex.) The resulting gap is either filled in by polymerases or the gap is enlarged by EXO1. The enlarged ssDNA gap is coated with RPA, which recruits ATR-ATRIP, TopBP1, and substrates including p53. The close proximity of the ATR kinase with its activator, TopBP1, and substrate, p53, results in phosphorylation and checkpoint activation.
